Reaction: L-leucine (MNXM1106761) [side 1] + Na(+) (MNXM27) [side 1] + L-glutamine (MNXM37) [side 2] = L-leucine (MNXM1106761) [side 2] + Na(+) (MNXM27) [side 2] + L-glutamine (MNXM37) [side 1]
Mass and charge balanced. Transport between compartments.
Compounds:
- L-leucine (MNXM1106761; chebi:57427), C6H13NO2, charge 0, SMILES CC(C)C[C@H]([NH3+])C(=O)[O-]
- Na(+) (MNXM27; chebi:29101), Na, charge 1, SMILES [Na+]
- L-glutamine (MNXM37; chebi:58359), C5H10N2O3, charge 0, SMILES NC(=O)CC[C@H]([NH3+])C(=O)[O-]

The same reaction in each source database:
- BiGG: L-Leucine [cytosol] + Sodium [cytosol] + L-Glutamine [extracellular] = L-Glutamine [cytosol] + L-Leucine [extracellular] + Sodium [extracellular]
- VMH: Sodium [extracellular] + L-glutamine [cytosol] + L-leucine [extracellular] => Sodium [cytosol] + L-glutamine [extracellular] + L-leucine [cytosol]

Names: Y+LAT2 Utilized transport

Source identifiers: BiGG r1809, VMH r1809
MetaNetX MNXR105731
